Protein: pph3
Species: Schizosaccharomyces pombe
Database: Gene Ontology annotations (PomBase)
Regulator gene: SPBC26H8.05c, serine/threonine protein phosphatase

Targets (1):
- rad21 (SPCC338.17c), mitotic cohesin complex non-SMC subunit Rad21: target of protein serine/threonine phosphatase activity, experiment, during or as part of negative regulation of sister chromatid cohesion, PMID 28438891
